Organism: Mus musculus

Ligands in cell-cell communication lists:
- Rb1 (Retinoblastoma-associated protein): listed by Ding 2016

Receptor: Taf1
Protein name: Transcription initiation factor TFIID subunit 1